Pathway figure: Mechanistic model of unloading-mediated muscle atrophy
Paper: Ubiquitin Ligase Cbl-b Is a Negative Regulator for Insulin-Like Growth Factor 1 Signaling during Muscle Atrophy Caused by Unloading . Reiko Nakao, et al. Mol Cell Biol. 2009 Sep;29(17):4798-4811. PMC2725709, FIG. 7

Caption: Mechanistic model of unloading-mediated muscle atrophy. Unloading induces ubiquitin ligase Cbl-b in myocytes. Cbl-b stimulates ubiquitination and the degradation of IRS-1, an important intermediate in IGF-1 signaling pathway, resulting in IGF-1 resistance in myocytes during unloading. IGF-1 resistance induces impaired protein synthesis and enhances protein degradation in muscle, leading to muscle atrophy. Cbl-b and PI3K may interact with phosphotyrosine608 of IRS-1. The inhibition of Cbl-b and IRS-1 interaction by oligopeptides may restore this impairment of IGF-1 signaling (see Discussion for more details). GSK3, glycogen synthase kinase 3; mTOR, mammalian target of rapamycin; S6K, p70 S6 kinase; Ub, ubiquitin.
